Carotenoid biosynthetic pathway reconstructed based on the de novo assembly and the functional annotation of D
Transcriptome sequencing and annotation of the halophytic microalga Dunaliella salina   . Ling Hong, et al. J Zhejiang Univ Sci B. 2017 Oct;18(10):833-844. PMC5633768, F5

Carotenoid biosynthetic pathway reconstructed based on the de novo assembly and the functional annotation of D. salina transcriptomeEnzymes identified are shown in the solid boxes, and include: PSY (EC: 2.5.1.32), phytoene synthase; PSD (EC: 1.3.5.5), 15-cis-phytoene desaturase; ZCI (EC: 5.2.1.12), δ-carotene isomerase; ZDS (EC: 1.3.5.6), δ-carotene desaturase; PLI (EC: 5.2.1.13), prolycopene isomerase; LcyB (EC: 5.5.1.19), lycopene β-cyclase; CruP, lycopene cyclase CruP; LUT5 (EC: 1.14.−.−), cytochrome P450, family 97, subfamily A (β-ring hydroxylase); LcyE (EC: 5.5.1.18), lycopene ε-cyclase; ZEP (EC: 1.14.13.90), zeaxanthin epoxidase; LUT1 (EC:1.14.99.45), carotene ε-monooxygenase. The digits behind the colon (:) in each rectangle represent the number of assigned transcripts of enzymes. Key enzyme is shown with a superscript symbol (*) next to the box

Text mining of the figure suggests these Homo sapiens genes: SERPINF2, PSD, PPP4R3B, PSD2
